EC 2.7.2.8: acetylglutamate kinase (part 2 of 2)

Class: Transferases (EC 2.-.-.-) > Transferring phosphorus-containing groups (EC 2.7.-.-) > Phosphotransferases with a carboxy group as acceptor (EC 2.7.2.-)
Reaction catalysed:
- N-acetyl-L-glutamate + ATP = N-acetyl-L-glutamyl 5-phosphate + ADP
Rhea reactions: N-acetyl-L-glutamate + ATP = N-acetyl-L-glutamyl 5-phosphate + ADP (RHEA:14629)
Pathways recorded on its proteins:
- Amino-acid biosynthesis; L-arginine biosynthesis; N(2)-acetyl-L-ornithine from L-glutamate (575)

- Methanocella arvoryzae (strain DSM 22066 / NBRC 105507 / MRE50): argB (Q0W0P5)
- Methanococcoides burtonii (strain DSM 6242 / NBRC 107633 / OCM 468 / ACE-M): argB (Q12ZP8)
- Methanococcus aeolicus (strain ATCC BAA-1280 / DSM 17508 / OCM 812 / Nankai-3): argB (A6UT97)
- Methanococcus maripaludis (strain C5 / ATCC BAA-1333): argB (A4G0C7)
- Methanococcus maripaludis (strain C6 / ATCC BAA-1332): argB (A9A8M9)
- Methanococcus maripaludis (strain C7 / ATCC BAA-1331): argB (A6VI50)
- Methanococcus maripaludis (strain DSM 14266 / JCM 13030 / NBRC 101832 / S2 / LL): argB (Q6M154)
- Methanococcus vannielii (strain ATCC 35089 / DSM 1224 / JCM 13029 / OCM 148 / SB): argB (A6UR56)
- Methanocorpusculum labreanum (strain ATCC 43576 / DSM 4855 / Z): argB (A2STZ6)
- Methanoculleus marisnigri (strain ATCC 35101 / DSM 1498 / JR1): argB (A3CRT9)
- Methanopyrus kandleri (strain AV19 / DSM 6324 / JCM 9639 / NBRC 100938): argB (Q8TUX2)
- Methanoregula boonei (strain DSM 21154 / JCM 14090 / 6A8): argB (A7I4D4)
- Methanosarcina acetivorans (strain ATCC 35395 / DSM 2834 / JCM 12185 / C2A): argB (Q8THJ9)
- Methanosarcina barkeri (strain Fusaro / DSM 804): argB (Q46D93)
- Methanosarcina mazei (strain ATCC BAA-159 / DSM 3647 / Goe1 / Go1 / JCM 11833 / OCM 88) (Methanosarcina frisia): argB (Q8PXJ8)
- Methanosphaera stadtmanae (strain ATCC 43021 / DSM 3091 / JCM 11832 / MCB-3): argB (Q2NGV4)
- Methanosphaerula palustris (strain ATCC BAA-1556 / DSM 19958 / E1-9c): argB (B8GFN4)
- Methanospirillum hungatei JF-1 (strain ATCC 27890 / DSM 864 / NBRC 100397 / JF-1): argB (Q2FTZ8)
- Methanothermobacter thermautotrophicus (strain ATCC 29096 / DSM 1053 / JCM 10044 / NBRC 100330 / Delta H) (Methanobacterium thermoautotrophicum): argB (O26285)
- Methanothrix thermoacetophila (strain DSM 6194 / JCM 14653 / NBRC 101360 / PT) (Methanosaeta thermophila): argB (A0B9X4)
- Methylibium petroleiphilum (strain ATCC BAA-1232 / LMG 22953 / PM1): argB (A2SD22)
- Methylobacillus flagellatus (strain ATCC 51484 / DSM 6875 / VKM B-1610 / KT): argB (Q1GZ15)
- Methylobacterium nodulans (strain LMG 21967 / CNCM I-2342 / ORS 2060): argB (B8IM39)
- Methylobacterium sp. (strain 4-46): argB (B0UA74)
- Methylococcus capsulatus (strain ATCC 33009 / NCIMB 11132 / Bath): argB (Q603M3)
- Microcystis aeruginosa (strain NIES-843 / IAM M-2473): argB (B0JHB1)
- Moorella thermoacetica (strain ATCC 39073 / JCM 9320): argB (Q2RG64)
- Moritella abyssi: argB (Q9K4Z0)
- Moritella profunda: argB (Q9K4Z5)
- Mycobacterium avium (strain 104): argB (A0QHB2)
- Mycobacterium bovis (strain ATCC BAA-935 / AF2122/97): argB (P0A4Y7)
- Mycobacterium bovis (strain BCG / Pasteur 1173P2): argB (A1KJ71)
- Mycobacterium bovis (strain BCG / Tokyo 172 / ATCC 35737 / TMC 1019): argB (C1ANS7)
- Mycobacterium leprae (strain TN): argB (Q9CC13)
- Mycobacterium marinum (strain ATCC BAA-535 / M): argB (B2HR28)
- Mycobacterium sp. (strain JLS): argB (A3Q0T7)
- Mycobacterium sp. (strain KMS): argB (A1UHA0)
- Mycobacterium sp. (strain MCS): argB (Q1B7Q7)
- Mycobacterium tuberculosis (strain ATCC 25177 / H37Ra): argB (A5U311)
- Mycobacterium tuberculosis (strain ATCC 25618 / H37Rv): argB (P9WQ01)
- Mycobacterium tuberculosis (strain CDC 1551 / Oshkosh): argB (P9WQ00)
- Mycobacterium ulcerans (strain Agy99): argB (A0PP75)
- Mycolicibacterium gilvum (strain PYR-GCK) (Mycobacterium gilvum (strain PYR-GCK)): argB (A4T9V7)
- Mycolicibacterium paratuberculosis (strain ATCC BAA-968 / K-10) (Mycobacterium paratuberculosis): argB (Q740I7)
- Mycolicibacterium smegmatis (strain ATCC 700084 / mc(2)155) (Mycobacterium smegmatis): argB (A0QYT0)
- Mycolicibacterium vanbaalenii (strain DSM 7251 / JCM 13017 / BCRC 16820 / KCTC 9966 / NRRL B-24157 / PYR-1) (Mycobacterium vanbaalenii): argB (A1TAB0)
- Myxococcus xanthus (strain DK1622): argB (Q1D264)
- Nautilia profundicola (strain ATCC BAA-1463 / DSM 18972 / AmH): argB (B9L987)
- Neisseria gonorrhoeae (strain ATCC 700825 / FA 1090): argB (Q5F8D8)
- Neisseria gonorrhoeae (strain NCCP11945): argB (B4RLF4)
- Neisseria meningitidis serogroup A / serotype 4A (strain DSM 15465 / Z2491): argB (Q9JUK2)
- Neisseria meningitidis serogroup B (strain ATCC BAA-335 / MC58): argB (Q9JZF7)
- Neisseria meningitidis serogroup C (strain 053442): argB (A9LYZ5)
- Neisseria meningitidis serogroup C / serotype 2a (strain ATCC 700532 / DSM 15464 / FAM18): argB (A1KTW0)
- Neurospora crassa (strain ATCC 24698 / 74-OR23-1A / CBS 708.71 / DSM 1257 / FGSC 987): arg-6 (P54898)
- Nitratidesulfovibrio vulgaris (strain ATCC 29579 / DSM 644 / CCUG 34227 / NCIMB 8303 / VKM B-1760 / Hildenborough) (Desulfovibrio vulgaris): argB (Q72C18)
- Nitratidesulfovibrio vulgaris (strain DP4) (Desulfovibrio vulgaris): argB (A1VDW4)
- Nitratiruptor sp. (strain SB155-2): argB (A6Q3U3)
- Nitrobacter hamburgensis (strain DSM 10229 / NCIMB 13809 / X14): argB (Q1QH71)
- Nitrobacter winogradskyi (strain ATCC 25391 / DSM 10237 / CIP 104748 / NCIMB 11846 / Nb-255): argB (Q3SN22)
- Nitrosococcus oceani (strain ATCC 19707 / BCRC 17464 / JCM 30415 / NCIMB 11848 / C-107): argB (Q3J6V9)
- Nitrosomonas europaea (strain ATCC 19718 / CIP 103999 / KCTC 2705 / NBRC 14298): argB (Q820N1)
- Nitrosomonas eutropha (strain DSM 101675 / C91 / Nm57): argB (Q0ADI4)
- Nitrosospira multiformis (strain ATCC 25196 / NCIMB 11849 / C 71): argB (Q2YA02)
- Nocardia farcinica (strain IFM 10152): argB (Q5YYF7)
- Nocardioides sp. (strain ATCC BAA-499 / JS614): argB (A1SJI9)
- Nostoc punctiforme (strain ATCC 29133 / PCC 73102): argB (B2IX33)
- Nostoc sp. (strain PCC 7120 / SAG 25.82 / UTEX 2576): argB (Q8YXG8)
- Novosphingobium aromaticivorans (strain ATCC 700278 / DSM 12444 / CCUG 56034 / CIP 105152 / NBRC 16084 / F199): argB (Q2G341)
- Oceanobacillus iheyensis (strain DSM 14371 / CIP 107618 / JCM 11309 / KCTC 3954 / HTE831): argB (Q8CUN0)
- Oleidesulfovibrio alaskensis (strain ATCC BAA-1058 / DSM 17464 / G20) (Desulfovibrio alaskensis): argB (Q30ZT4)
- Opitutus terrae (strain DSM 11246 / JCM 15787 / PB90-1): argB (B1ZUD7)
- Paenarthrobacter aurescens (strain TC1): argB (A1R587)
- Parabacteroides distasonis (strain ATCC 8503 / DSM 20701 / CIP 104284 / JCM 5825 / NCTC 11152): argB (A6L9A0)
- Paraburkholderia phymatum (strain DSM 17167 / CIP 108236 / LMG 21445 / STM815) (Burkholderia phymatum): argB (B2JJX2)
- Paraburkholderia phytofirmans (strain DSM 17436 / LMG 22146 / PsJN) (Burkholderia phytofirmans): argB (B2T1N4)
- Paraburkholderia xenovorans (strain LB400): argB (Q146X4)
- Paracidovorax citrulli (strain AAC00-1) (Acidovorax citrulli): argB (A1TUP2)
- Paracoccus denitrificans (strain Pd 1222): argB (A1B0E7)
- Parasynechococcus marenigrum (strain WH8102): argB (Q7U5C7)
- Parvibaculum lavamentivorans (strain DS-1 / DSM 13023 / NCIMB 13966): argB (A7HPT7)
- Pasteurella multocida (strain Pm70): argB (P57908)
- Pectobacterium atrosepticum (strain SCRI 1043 / ATCC BAA-672) (Erwinia carotovora subsp. atroseptica): argB (Q6DAR0)
- Pectobacterium carotovorum subsp. carotovorum (strain PC1): argB (C6DI80)
- Pelagibacter ubique (strain HTCC1062): argB (Q4FNF2)
- Pelobacter propionicus (strain DSM 2379 / NBRC 103807 / OttBd1): argB (A1ATU7)
- Pelodictyon phaeoclathratiforme (strain DSM 5477 / BU-1): argB (B4S9U8)
- Pelotomaculum thermopropionicum (strain DSM 13744 / JCM 10971 / SI): argB (A5D506)
- Persephonella marina (strain DSM 14350 / EX-H1): argB (C0QRI8)
- Petrotoga mobilis (strain DSM 10674 / SJ95): argB (A9BI99)
- Phocaeicola vulgatus (strain ATCC 8482 / DSM 1447 / JCM 5826 / CCUG 4940 / NBRC 14291 / NCTC 11154) (Bacteroides vulgatus): argB (A6L013)
- Photobacterium profundum (strain SS9): argB (Q6LVG9)
- Photorhabdus laumondii subsp. laumondii (strain DSM 15139 / CIP 105565 / TT01) (Photorhabdus luminescens subsp. laumondii): argB (Q7MYD7)
- Polaromonas naphthalenivorans (strain CJ2): argB (A1VSZ8)
- Polaromonas sp. (strain JS666 / ATCC BAA-500): argB (Q125B6)
- Polynucleobacter asymbioticus (strain DSM 18221 / CIP 109841 / QLW-P1DMWA-1) (Polynucleobacter necessarius subsp. asymbioticus): argB (A4T0G0)
- Polynucleobacter necessarius subsp. necessarius (strain STIR1): argB (B1XSJ0)
- Porphyra purpurea (Red seaweed) (Ulva purpurea): argB (P69365)
- Porphyra umbilicalis (Purple laver) (Red alga): argB (P69366)
- Prochlorococcus marinus (strain AS9601): argB (A2BPY1)
- Prochlorococcus marinus (strain MIT 9215): argB (A8G3L5)
- Prochlorococcus marinus (strain MIT 9301): argB (A3PBM4)
- Prochlorococcus marinus (strain MIT 9303): argB (A2C7M5)
- Prochlorococcus marinus (strain MIT 9312): argB (Q31C34)
- Prochlorococcus marinus (strain MIT 9313): argB (Q7TUU2)
- Prochlorococcus marinus (strain MIT 9515): argB (A2BVG1)
- Prochlorococcus marinus (strain NATL1A): argB (A2C0V9)
- Prochlorococcus marinus (strain NATL2A): argB (Q46GS3)
- Prochlorococcus marinus (strain SARG / CCMP1375 / SS120): argB (Q7VD84)
- Prochlorococcus marinus subsp. pastoris (strain CCMP1986 / NIES-2087 / MED4): argB (Q7TUD1)
- Proteus mirabilis (strain HI4320): argB (B4F1G7)
- Pseudarthrobacter chlorophenolicus (strain ATCC 700700 / DSM 12829 / CIP 107037 / JCM 12360 / KCTC 9906 / NCIMB 13794 / A6) (Arthrobacter chlorophenolicus): argB (B8HGC5)
- Pseudomonas aeruginosa (strain ATCC 15692 / DSM 22644 / CIP 104116 / JCM 14847 / LMG 12228 / 1C / PRS 101 / PAO1): argB (Q9HTN2)
- Pseudomonas aeruginosa (strain LESB58): argB (B7V5L4)
- Pseudomonas aeruginosa (strain UCBPP-PA14): argB (Q02E39)
- Pseudomonas entomophila (strain DSM 28517 / CCUG 61470 / CECT 7985 / L48): argB (Q1I2T9)
- Pseudomonas fluorescens (strain ATCC BAA-477 / NRRL B-23932 / Pf-5): argB (Q4K3S0)
- Pseudomonas fluorescens (strain Pf0-1): argB (Q3K4M4)
- Pseudomonas fluorescens (strain SBW25): argB (C3K475)
- Pseudomonas paraeruginosa (strain DSM 24068 / PA7) (Pseudomonas aeruginosa (strain PA7)): argB (A6VED0)
- Pseudomonas putida (strain ATCC 47054 / DSM 6125 / CFBP 8728 / NCIMB 11950 / KT2440): argB (P59300)
- Pseudomonas putida (strain ATCC 700007 / DSM 6899 / JCM 31910 / BCRC 17059 / LMG 24140 / F1): argB (A5WB06)
- Pseudomonas putida (strain GB-1): argB (B0KQ91)
- Pseudomonas putida (strain W619): argB (B1J4L7)
- Pseudomonas savastanoi pv. phaseolicola (strain 1448A / Race 6) (Pseudomonas syringae pv. phaseolicola (strain 1448A / Race 6)): argB (Q48Q08)
- Pseudomonas syringae pv. syringae (strain B728a): argB (Q4ZZY1)
- Pseudomonas syringae pv. tomato (strain ATCC BAA-871 / DC3000): argB (Q88BD5)
- Pseudothermotoga lettingae (strain ATCC BAA-301 / DSM 14385 / NBRC 107922 / TMO) (Thermotoga lettingae): argB (A8F450)
- Psychrobacter arcticus (strain DSM 17307 / VKM B-2377 / 273-4): argB (Q4FU68)
- Psychrobacter cryohalolentis (strain ATCC BAA-1226 / DSM 17306 / VKM B-2378 / K5): argB (Q1QDA2)
- Psychrobacter sp. (strain PRwf-1): argB (A5WGH7)
- Psychromonas ingrahamii (strain DSM 17664 / CCUG 51855 / 37): argB (A1SRI1)
- Pyropia yezoensis (Susabi-nori) (Porphyra yezoensis): argB (Q1XDF8)
- Ralstonia nicotianae (strain ATCC BAA-1114 / GMI1000) (Ralstonia solanacearum): argB (Q8Y3E7)
- Renibacterium salmoninarum (strain ATCC 33209 / DSM 20767 / JCM 11484 / NBRC 15589 / NCIMB 2235): argB (A9WQ86)
- Rhizobium etli (strain ATCC 51251 / DSM 11541 / JCM 21823 / NBRC 15573 / CFN 42): argB (Q2KD36)
- Rhizobium etli (strain CIAT 652): argB (B3Q031)
- Rhizobium johnstonii (strain DSM 114642 / LMG 32736 / 3841) (Rhizobium leguminosarum bv. viciae): argB (Q1MM66)
- Rhizobium leguminosarum bv. trifolii (strain WSM2304): argB (B5ZN33)
- Rhizobium meliloti (strain 1021) (Ensifer meliloti) (Sinorhizobium meliloti): argB (Q92SG0)
- Rhizobium rhizogenes (strain K84 / ATCC BAA-868) (Agrobacterium radiobacter): argB (B9J8D8)
- Rhizorhabdus wittichii (strain DSM 6014 / CCUG 31198 / JCM 15750 / NBRC 105917 / EY 4224 / RW1) (Sphingomonas wittichii): argB (A5VAE6)
- Rhodococcus jostii (strain RHA1): argB (Q0SI54)
- Rhodopirellula baltica (strain DSM 10527 / NCIMB 13988 / SH1): argB (Q7UQZ8)
- Rhodopseudomonas palustris (strain ATCC BAA-98 / CGA009): argB (Q6NC44)
- Rhodopseudomonas palustris (strain BisA53): argB (Q07TX9)
- Rhodopseudomonas palustris (strain BisB18): argB (Q21B51)
- Rhodopseudomonas palustris (strain BisB5): argB (Q13F27)
- Rhodopseudomonas palustris (strain HaA2): argB (Q2J2B9)
- Rhodopseudomonas palustris (strain TIE-1): argB (B3QCH9)
- Rhodospirillum centenum (strain ATCC 51521 / SW): argB (B6IPH3)
- Rhodospirillum rubrum (strain ATCC 11170 / ATH 1.1.1 / DSM 467 / LMG 4362 / NCIMB 8255 / S1): argB (Q2RP10)
- Roseiflexus castenholzii (strain DSM 13941 / HLO8): argB (A7NPB5)
- Roseiflexus sp. (strain RS-1): argB (A5V0J4)
- Roseobacter denitrificans (strain ATCC 33942 / OCh 114) (Erythrobacter sp. (strain OCh 114)) (Roseobacter denitrificans): argB (Q16AA4)
- Rubrobacter xylanophilus (strain DSM 9941 / JCM 11954 / NBRC 16129 / PRD-1): argB (Q1AS30)
- Ruegeria pomeroyi (strain ATCC 700808 / DSM 15171 / DSS-3) (Silicibacter pomeroyi): argB (Q5LW17)
- Ruegeria sp. (strain TM1040) (Silicibacter sp.): argB (Q1GJY2)
- Ruthia magnifica subsp. Calyptogena magnifica: argB (A1AVQ7)
- Saccharomyces cerevisiae (strain ATCC 204508 / S288c) (Baker's yeast): ARG5,6 (Q01217)
- Saccharophagus degradans (strain 2-40 / ATCC 43961 / DSM 17024): argB (Q21EE9)
- Saccharopolyspora erythraea (strain ATCC 11635 / DSM 40517 / JCM 4748 / NBRC 13426 / NCIMB 8594 / NRRL 2338): argB (A4FKC5)
- Salinispora arenicola (strain CNS-205): argB (A8LY51)
- Salinispora tropica (strain ATCC BAA-916 / DSM 44818 / JCM 13857 / NBRC 105044 / CNB-440): argB (A4X652)
- Salmonella agona (strain SL483): argB (B5F0U8)
- Salmonella arizonae (strain ATCC BAA-731 / CDC346-86 / RSK2980): argB (A9MI11)
- Salmonella choleraesuis (strain SC-B67): argB (Q57H94)
- Salmonella dublin (strain CT_02021853): argB (B5FPX4)
- Salmonella enteritidis PT4 (strain P125109): argB (B5QXQ4)
- Salmonella gallinarum (strain 287/91 / NCTC 13346): argB (B5RF46)
- Salmonella heidelberg (strain SL476): argB (B4TCQ5)
- Salmonella newport (strain SL254): argB (B4T0X0)
- Salmonella paratyphi A (strain AKU_12601): argB (B5BJN3)
- Salmonella paratyphi A (strain ATCC 9150 / SARB42): argB (Q5PK74)
- Salmonella paratyphi B (strain ATCC BAA-1250 / SPB7): argB (A9N0G9)
- Salmonella paratyphi C (strain RKS4594): argB (C0Q475)
- Salmonella schwarzengrund (strain CVM19633): argB (B4TQH5)
- Salmonella typhi: argB (P63558)
- Salmonella typhimurium (strain LT2 / SGSC1412 / ATCC 700720): argB (P63557)
- Schizosaccharomyces pombe (strain 972 / ATCC 24843) (Fission yeast): arg11 (P31318)
- Serratia proteamaculans (strain 568): argB (A8GL83)
- Shewanella amazonensis (strain ATCC BAA-1098 / SB2B): argB (A1S262)
- Shewanella baltica (strain OS155 / ATCC BAA-1091): argB (A3DA25)
- Shewanella baltica (strain OS185): argB (A6WTS2)
- Shewanella baltica (strain OS195): argB (A9KTY9)
- Shewanella baltica (strain OS223): argB (B8EBG2)
- Shewanella denitrificans (strain OS217 / ATCC BAA-1090 / DSM 15013): argB (Q12SM9)
- Shewanella halifaxensis (strain HAW-EB4): argB (B0TL87)
- Shewanella loihica (strain ATCC BAA-1088 / PV-4): argB (A3Q9C7)
- Shewanella oneidensis (strain ATCC 700550 / JCM 31522 / CIP 106686 / LMG 19005 / NCIMB 14063 / MR-1): argB (P59301)
- Shewanella pealeana (strain ATCC 700345 / ANG-SQ1): argB (A8GZ19)
- Shewanella putrefaciens (strain CN-32 / ATCC BAA-453): argB (A4YBU1)
- Shewanella sediminis (strain HAW-EB3): argB (A8G1A6)
- Shewanella sp. (strain ANA-3): argB (A0L253)
- Shewanella sp. (strain MR-4): argB (Q0HDU6)
- Shewanella sp. (strain MR-7): argB (Q0I063)
- Shewanella sp. (strain W3-18-1): argB (A1RPR8)
- Shigella boydii serotype 18 (strain CDC 3083-94 / BS512): argB (B2TWF4)
- Shigella boydii serotype 4 (strain Sb227): argB (Q31U29)
- Shigella dysenteriae serotype 1 (strain Sd197): argB (Q32AB6)
- Shigella flexneri: argB (P59302)
- Shigella flexneri serotype 5b (strain 8401): argB (Q0SY35)
- Shigella sonnei (strain Ss046): argB (Q3YV17)
- Shouchella clausii (strain KSM-K16) (Alkalihalobacillus clausii): argB (Q5WEW9)
- Sinorhizobium fredii (strain NBRC 101917 / NGR234): argB (C3MF41)
- Sinorhizobium medicae (strain WSM419) (Ensifer medicae): argB (A6U5K5)
- Sodalis glossinidius (strain morsitans): argB (Q2NQZ0)
- Solibacter usitatus (strain Ellin6076): argB (Q02B43)
- Solidesulfovibrio magneticus (strain ATCC 700980 / DSM 13731 / RS-1) (Desulfovibrio magneticus): argB (C4XN27)
- Sorangium cellulosum (strain So ce56) (Polyangium cellulosum (strain So ce56)): argB (A9GQU6)
- Sphingopyxis alaskensis (strain DSM 13593 / LMG 18877 / RB2256) (Sphingomonas alaskensis): argB (Q1GNH3)
- Staphylococcus aureus (strain COL): argB (Q5HJJ1)
- Staphylococcus aureus (strain JH1): argB (A6TXW6)
- Staphylococcus aureus (strain JH9): argB (A5IP51)
- Staphylococcus aureus (strain MRSA252): argB (Q6GKC4)
- Staphylococcus aureus (strain MSSA476): argB (Q6GCU4)
- Staphylococcus aureus (strain MW2): argB (P63561)
- Staphylococcus aureus (strain Mu3 / ATCC 700698): argB (A7WXH2)
- Staphylococcus aureus (strain Mu50 / ATCC 700699): argB (P63559)
- Staphylococcus aureus (strain N315): argB (P63560)
- Staphylococcus aureus (strain NCTC 8325 / PS 47): argB (Q2G1H6)
- Staphylococcus aureus (strain Newman): argB (A6QDG6)
- Staphylococcus aureus (strain USA300 / TCH1516): argB (A8YZA3)
- Staphylococcus aureus (strain USA300): argB (Q2FK80)
- Staphylococcus aureus (strain bovine RF122 / ET3-1): argB (Q2YUZ7)
- Staphylococcus epidermidis (strain ATCC 12228 / FDA PCI 1200): argB (Q8CSG0)
- Staphylococcus epidermidis (strain ATCC 35984 / DSM 28319 / BCRC 17069 / CCUG 31568 / BM 3577 / RP62A): argB (Q5HP23)
- Staphylococcus saprophyticus subsp. saprophyticus (strain ATCC 15305 / DSM 20229 / NCIMB 8711 / NCTC 7292 / S-41): argB (Q4A0M9)
- Streptococcus gordonii (strain Challis / ATCC 35105 / BCRC 15272 / CH1 / DL1 / V288): argB (A8AYI5)
- Streptococcus mutans serotype c (strain ATCC 700610 / UA159): argB (Q8DV44)
- Streptococcus sanguinis (strain SK36): argB (A3CLY6)
- Streptomyces avermitilis (strain ATCC 31267 / DSM 46492 / JCM 5070 / NBRC 14893 / NCIMB 12804 / NRRL 8165 / MA-4680): argB (Q828A4)
- Streptomyces clavuligerus: argB (Q9LCS6)
- Streptomyces coelicolor (strain ATCC BAA-471 / A3(2) / M145): argB (Q9L1A3)
- Streptomyces griseus subsp. griseus (strain JCM 4626 / CBS 651.72 / NBRC 13350 / KCC S-0626 / ISP 5235): argB (B1W3A9)
- Stutzerimonas stutzeri (strain A1501) (Pseudomonas stutzeri): argB (A4VGS4)
- Sulfurihydrogenibium sp. (strain YO3AOP1): argB (B2V7Y5)
- Sulfurimonas denitrificans (strain ATCC 33889 / DSM 1251) (Thiomicrospira denitrificans (strain ATCC 33889 / DSM 1251)): argB (Q30S99)
- Sulfurovum sp. (strain NBC37-1): argB (A6QAR9)
- Symbiobacterium thermophilum (strain DSM 24528 / JCM 14929 / IAM 14863 / T): argB (Q67KD3)
- Synechococcus elongatus (strain ATCC 33912 / PCC 7942 / FACHB-805) (Anacystis nidulans R2): argB (Q6V1L5)
- Synechococcus sp. (strain ATCC 27144 / PCC 6301 / SAUG 1402/1) (Anacystis nidulans): argB (Q5MZ48)
- Synechococcus sp. (strain CC9311): argB (Q0I8J0)
- Synechococcus sp. (strain CC9605): argB (Q3ALS4)
- Synechococcus sp. (strain CC9902): argB (Q3AWR0)
- Synechococcus sp. (strain JA-2-3B'a(2-13)) (Cyanobacteria bacterium Yellowstone B-Prime): argB (Q2JHF7)
- Synechococcus sp. (strain JA-3-3Ab) (Cyanobacteria bacterium Yellowstone A-Prime): argB (Q2JXF5)
- Synechococcus sp. (strain RCC307): argB (A5GSD0)
- Synechococcus sp. (strain WH7803): argB (A5GJC5)
- Synechocystis sp. (strain ATCC 27184 / PCC 6803 / Kazusa): argB (P73326)
- Syntrophobacter fumaroxidans (strain DSM 10017 / MPOB): argB (A0LEB5)
- Syntrophomonas wolfei subsp. wolfei (strain DSM 2245B / Goettingen): argB (Q0AUM4)
- Syntrophotalea carbinolica (strain DSM 2380 / NBRC 103641 / GraBd1) (Pelobacter carbinolicus): argB (Q3A1V5)
- Syntrophus aciditrophicus (strain SB): argB (Q2LT95)
- Thermoanaerobacter pseudethanolicus (strain ATCC 33223 / 39E) (Clostridium thermohydrosulfuricum): argB (B0KBW1)
- Thermoanaerobacter sp. (strain X514): argB (B0K4D4)
- Thermobifida fusca (strain YX): argB (Q47N81)
- Thermosynechococcus vestitus (strain NIES-2133 / IAM M-273 / BP-1): argB (P59303)
- Thermotoga maritima (strain ATCC 43589 / DSM 3109 / JCM 10099 / NBRC 100826 / MSB8): argB (Q9X2A4)
- Thermotoga neapolitana (strain ATCC 49049 / DSM 4359 / NBRC 107923 / NS-E): argB (B9K8S3)
- Thermotoga petrophila (strain ATCC BAA-488 / DSM 13995 / JCM 10881 / RKU-1): argB (A5ILL5)
- Thermotoga sp. (strain RQ2): argB (B1LAP0)
- Thermus thermophilus (strain ATCC 27634 / DSM 579 / HB8): argB (Q5SGY0)
- Thermus thermophilus (strain ATCC BAA-163 / DSM 7039 / HB27): argB (Q72HA9)
- Thiobacillus denitrificans (strain ATCC 25259 / T1): argB (Q3SFH1)
- Trichlorobacter lovleyi (strain ATCC BAA-1151 / DSM 17278 / SZ) (Geobacter lovleyi): argB (B3E9Y3)
- Trichodesmium erythraeum (strain IMS101): argB (Q116Q9)
- Trichormus variabilis (strain ATCC 29413 / PCC 7937) (Anabaena variabilis): argB (Q3MFQ8)
- Verminephrobacter eiseniae (strain EF01-2): argB (A1WH89)
- Vesicomyosocius okutanii subsp. Calyptogena okutanii (strain HA): argB (A5CXF1)
- Vibrio campbellii (strain ATCC BAA-1116): argB (A7MXC0)
- Vibrio cholerae serotype O1 (strain ATCC 39315 / El Tor Inaba N16961): argB (Q9KNT7)
- Vibrio cholerae serotype O1 (strain ATCC 39541 / Classical Ogawa 395 / O395): argB (A5F4Z5)
- Vibrio cholerae serotype O1 (strain M66-2): argB (C3LRV4)
- Vibrio parahaemolyticus serotype O3:K6 (strain RIMD 2210633): argB (Q87L56)
- Vibrio vulnificus (strain CMCP6): argB (P59304)
- Vibrio vulnificus (strain YJ016): argB (Q7MH71)
- Wolinella succinogenes (strain ATCC 29543 / DSM 1740 / CCUG 13145 / JCM 31913 / LMG 7466 / NCTC 11488 / FDC 602W) (Vibrio succinogenes): argB (Q7M7Q9)
- Xanthomonas campestris pv. campestris (strain ATCC 33913 / DSM 3586 / NCPPB 528 / LMG 568 / P 25): argB (Q8P8J6)
- Xanthomonas citri pv. citri (strain 306): argB (Q8PK29)
- Xylella fastidiosa (strain 9a5c): argB (Q9PEM7)
- Xylella fastidiosa (strain Temecula1 / ATCC 700964): argB (Q87EL2)
- Yersinia enterocolitica serotype O:8 / biotype 1B (strain NCTC 13174 / 8081): argB (A1JI23)
- Yersinia pestis: argB (Q8ZA87)
- Yersinia pestis (strain Pestoides F): argB (A4TRH4)
- Yersinia pestis bv. Antiqua (strain Angola): argB (A9R515)
- Yersinia pestis bv. Antiqua (strain Antiqua): argB (Q1CBV5)
- Yersinia pestis bv. Antiqua (strain Nepal516): argB (Q1CNQ4)
- Yersinia pseudotuberculosis serotype I (strain IP32953): argB (Q66G71)
- Yersinia pseudotuberculosis serotype IB (strain PB1/+): argB (B2JZE3)
- Yersinia pseudotuberculosis serotype O:1b (strain IP 31758): argB (A7FD00)
- Yersinia pseudotuberculosis serotype O:3 (strain YPIII): argB (B1JQ60)
- Zymomonas mobilis subsp. mobilis (strain ATCC 31821 / ZM4 / CP4): argB (Q5NME2)
